Ibogaine
organism not stated, Comparative Toxicogenomics Database, MeSH D007050

Ibogaine binds to protein:
- OPRK1 (PMID 9668680)
